Reaction: L-histidine + L-aspartate = beta-L-Aspartyl-L-histidine + H2O
Not balanced or not checked.
Compounds:
- L-histidine (MNXM1107769; chebi:57595), C6H9N3O2, charge 0, SMILES [NH3+][C@@H](CC1=CNC=N1)C(=O)[O-]
- L-aspartate (MNXM1364497; chebi:29991), C4H6NO4, charge -1, SMILES [NH3+][C@@H](CC(=O)[O-])C(=O)[O-]
- beta-L-Aspartyl-L-histidine (MNXM167311; sabiorkM:29608)
- H2O (WATER; mnx:WATER), H2O, charge 0, SMILES [H]O[H]

The same reaction in each source database:
- SABIO-RK: H2O + beta-L-Aspartyl-L-histidine = L-Aspartate + L-Histidine

Names: beta-aspartyl-peptidase
EC numbers: 3.4.19.5 (beta-aspartyl-peptidase)
Source identifiers: SABIO-RK 13905
MetaNetX MNXR132449
